GDP-Man:alpha-D-Man-(1->3)-alpha-D-Gal diphosphoundecaprenol alpha-1,2-mannosyltransferase
EC 2.4.1.380
Class: Transferases > Glycosyltransferases > Hexosyltransferases
Systematic name: GDP-alpha-D-mannose:alpha-D-mannopyranosyl-(1->3)-alpha-D-galactopyranosyl-diphospho-ditrans,octacis-undecaprenol 2II-alpha-mannosyltransferase (configuration-retaining)
Also called: wbaW (gene name); rfbW (gene name)

## Reaction
* GDP-alpha-D-mannose + alpha-D-Man-(1->3)-alpha-D-Gal-PP-Und = GDP + alpha-D-Man-(1->2)-alpha-D-Man-(1->3)-alpha-D-Gal-PP-Und

## Reactions in KEGG
* GDP-D-mannose + G13159 <=> GDP + G13160 (R12742)

## Substrates
* GDP-alpha-D-mannose; alpha-D-Man-(1->3)-alpha-D-Gal-PP-Und

## Products
* GDP; alpha-D-Man-(1->2)-alpha-D-Man-(1->3)-alpha-D-Gal-PP-Und

## Comment
* The enzyme, present in Salmonella strains that belong to group C2, participates in the biosynthesis of the repeat unit of O antigens produced by these strains.

## Orthologs
* O-antigen biosynthesis alpha-1,2-mannosyltransferase (rfbW, wbaW, K25197)

## History
* EC 2.4.1.380 created 2021

## References
* Brown PK et al. Cloning of the rfb gene cluster of a group C2 Salmonella strain: comparison with the rfb regions of groups B and D. Mol Microbiol 5:1873-81 (1991) PMID:1722557
* Brown PK et al. Molecular analysis of the rfb gene cluster of Salmonella serovar muenchen (strain M67): the genetic basis of the polymorphism between groups C2 and B. Mol Microbiol 6:1385-94 (1992) PMID:1379320
* Liu D et al. Glycosyl transferases of O-antigen biosynthesis in Salmonella enterica: identification and characterization of transferase genes of groups B, C2, and E1. J Bacteriol 175:3408-13 (1993) PMID:7684736
* Zhao X et al. Two Novel Salmonella Bivalent Vaccines Confer Dual Protection against Two Salmonella Serovars in Mice. Front Cell Infect Microbiol 7:391 (2017) PMID:28929089
